Pathway figure: Bcs3 in the context of the ABC-transporter dependent capsule assembly system of Hib
Paper: A multi-enzyme machine polymerizes the Haemophilus influenzae type b capsule. Javier O. Cifuente, et al. Nat Chem Biol. 2023;19(7):865-877. PMC10299916, F10

Caption: a, (1, 2) Capsule expression in ABC-transporter dependent assembly systems starts with the synthesis of a poly-Kdo linker attached to a (lyso)phosphatidylglycerol. This precursor is conserved in all Gram-negative bacteria utilizing the ABC-transporter dependent pathway and its assembly is catalyzed in E. coli by the β-Kdo transferases KpsS and KpsC. KpsS transfers a single Kdo, which is then extended by KpsC. By homology, HcsB and HcsA were suggested to catalyze this reaction in Hib. (3) One or several yet to be identified transition transferases were hypothesized to add the first repeating unit to the poly-Kdo, in order to create an acceptor for the (4) capsule polymerase, which assembles the capsule polymer and determines the serotype. The electrostatic surface potential of Bcs3 and its concave surface suggest an orientation in which the active centers of the enzyme face the inner membrane and/or the (5) ABC transporter-dependent export complex (BexA-D). The distance between the two SH3b binding domains might allow an enzymatic assembly in which each of the two chains generated by the Bcs3 dimer is exported by one ABC transporter complex. It is of note that interactions between the components of the Hib assembly system have not been experimentally proven. However, studies in E. coli present evidence for the formation of a multi-protein complex,. Moreover, ATP-dependent translocation coupled with Bcs3 synthesis and channeling of two polymer threads by the SH3b domain through two transporters is hypothesized as an efficient scenario for capsule expression. To allow a concise presentation, enzymes providing nucleotide substrates (for example CMP-Kdo, CDP-ribitol) are not shown. b, Reaction cycle of Bcs3 for the addition of one repeating unit to the non-reducing end of the nascent Hib capsule polymer.
